MNXR191544: undecaprenyl-diphosphooligosaccharide--protein glycotransferase

Reaction: tri-trans,hepta-cis-undecaprenyl diphosphate + H(+) + a [protein]-N4-heptasaccharide-L-asparagine = (N-acetylgalactosaminyl)2-(glucosaminyl)N-acetylgalactosaminyl-(N-acetylgalactosaminyl)2- N,N'-diacetylbacillosaminyl-diphospho-di-trans,octa-cis-undecaprenol + L-asparagine residue
Mass and charge balanced.
Compounds:
- tri-trans,hepta-cis-undecaprenyl diphosphate (MNXM1364355; chebi:60388), C55H89O7P2, charge -3, SMILES CC(C)=CCC/C(C)=C/CC/C(C)=C/CC/C(C)=C/CC/C(C)=C\CC/C(C)=C\CC/C(C)=C\CC/C(C)=C\CC/C(C)=C\CC/C(C)=C\CC/C(C)=C\COP(=O)([O-])OP(=O)([O-])[O-]
- H(+) (MNXM1; mnx:PROTON), H, charge 1, SMILES [H+]
- a [protein]-N4-heptasaccharide-L-asparagine (MNXM97679; metacycM:Protein-heptasaccharide-L-asn), C60H97N9O36*2, charge 0, SMILES [*]NC(CC(=O)N[C@H]1O[C@H](C)[C@@H](NC(C)=O)[C@H](O[C@H]2O[C@H](CO)[C@H](O[C@H]3O[C@H](CO)[C@H](O[C@@H]4O[C@H](CO)[C@H](O[C@H]5O[C@H](CO)[C@H](O[C@@H]6O[C@H](CO)[C@H](O)[C@H](O)[C@H]6NC(C)=O)[C@H](O)[C@H]5NC(C)=O)[C@H](O[C@@H]5O[C@H](CO)[C@@H](O)[C@H](O)[C@H]5O)[C@H]4NC(C)=O)[C@H](O)[C@H]3NC(C)=O)[C@H](O)[C@H]2NC(C)=O)[C@H]1NC(C)=O)C([*])=O
- (N-acetylgalactosaminyl)2-(glucosaminyl)N-acetylgalactosaminyl-(N-acetylgalactosaminyl)2- N,N'-diacetylbacillosaminyl-diphospho-di-trans,octa-cis-undecaprenol (MNXM1368561; seedM:cpd24255), C111H181N7O41P2, charge -2, SMILES CC(=O)N[C@H]1[C@@H](O[C@@H]2[C@@H](NC(C)=O)[C@@H](OP(=O)([O-])OP(=O)([O-])OC/C=C(/C)CC/C=C(/C)CC/C=C(/C)CC/C=C(/C)CC/C=C(/C)CC/C=C(/C)CC/C=C(/C)CC/C=C(\C)CC/C=C(\C)CC/C=C(\C)CCC=C(C)C)O[C@H](C)[C@H]2NC(C)=O)O[C@H](CO)[C@H](O[C@H]2O[C@H](CO)[C@@H](O[C@@H]3O[C@H](CO)[C@H](O[C@H]4O[C@H](CO)[C@H](O[C@@H]5O[C@H](CO)[C@H](O)[C@H](O)[C@H]5NC(C)=O)[C@H](O)[C@H]4NC(C)=O)[C@H](O[C@@H]4O[C@H](CO)[C@@H](O)[C@H](O)[C@H]4O)[C@H]3NC(C)=O)[C@H](O)[C@H]2NC(C)=O)[C@@H]1O
- L-asparagine residue (MNXM7711; chebi:50347), C4H6N2O2*2, charge 0, SMILES [*]N[C@@H](CC(N)=O)C([*])=O
EC numbers: 2.4.99.19 (undecaprenyl-diphosphooligosaccharide--protein glycotransferase)

The same reaction in each source database:
- ModelSEED rxn42557: (N-acetylgalactosaminyl)2-(glucosaminyl)N-acetylgalactosaminyl-(N-acetylgalactosaminyl)2- N,N'-diacetylbacillosaminyl-diphospho-di-trans,octa-cis-undecaprenol + Protein-L-Asparagine = tritrans,heptacis-Undecaprenyl diphosphate + Protein-heptasaccharide-L-asn
